# Dihydroorotase (pyrC, PA3527); also called DHOase

Organism: Pseudomonas aeruginosa PAO1
Location: Cytoplasmic
General function: Involved in hydrolase activity
Specific function: (S)-dihydroorotate + H(2)O = N-carbamoyl-L- aspartate

## Metabolites
4,5-Dihydroorotic acid; Hydrogen ion; N-carbamoyl-L-aspartate; Ureidosuccinic acid; Water

## Gene Ontology
Function: catalytic activity; dihydroorotase activity; hydrolase activity; hydrolase activity, acting on carbon-nitrogen (but not peptide) bonds; hydrolase activity, acting on carbon-nitrogen (but not peptide) bonds, in cyclic amides
Process: cellular aromatic compound metabolic process; cellular metabolic process; metabolic process; nucleobase metabolic process; pyrimidine base biosynthetic process; pyrimidine base metabolic process